Caln1 (MGI:MGI:2155987)
Organism: Mus musculus
Type: Gene Ontology causal activity model

Annotated activities:
- Caln1 has calcium ion binding [sequence alignment: PMID 11286509]
- Caln1 has no recorded biological process [no data found: GO_REF:0000015]
Other statements:
- Caln1 (located in trans-Golgi network membrane) [direct assay: PMID 19338761]